# HTR3A+HTR3B+HTR3C+HTR3D+HTR3E
Organism: Homo sapiens

Ligands in cell-cell communication lists:
5-HT (made or released through TPH1+SLC18A1): listed by CellPhoneDB v5; Signaling by Serotonin; ligand-receptor
5-HT (made or released through TPH1+SLC18A2): listed by CellPhoneDB v5; Signaling by Serotonin; ligand-receptor
5-HT (made or released through TPH1+SLC6A4): listed by CellPhoneDB v5; Signaling by Serotonin; ligand-receptor
5-HT (made or released through TPH2+SLC18A1): listed by CellPhoneDB v5; Signaling by Serotonin; ligand-receptor
5-HT (made or released through TPH2+SLC18A2): listed by CellPhoneDB v5; Signaling by Serotonin; ligand-receptor
5-HT (made or released through TPH2+SLC6A4): listed by CellPhoneDB v5; Signaling by Serotonin; ligand-receptor
TPH1+SLC18A1: listed by CellChatDB v2; 5-HT signalling; non-protein signaling; PMID 23328530
TPH1+SLC18A2: listed by CellChatDB v2; 5-HT signalling; non-protein signaling; PMID 23328530
TPH1+SLC6A4: listed by CellChatDB v2; 5-HT signalling; non-protein signaling; PMID 23328530
TPH2+SLC18A1: listed by CellChatDB v2; 5-HT signalling; non-protein signaling; PMID 23328530
TPH2+SLC18A2: listed by CellChatDB v2; 5-HT signalling; non-protein signaling; PMID 23328530
TPH2+SLC6A4: listed by CellChatDB v2; 5-HT signalling; non-protein signaling; PMID 23328530